ModelSEED biochemistry: reactions without an EC number (Primary Database) (part 21 of 108)

21104 reactions.

S-Adenosyl-L-methionine + S-donor + N6-L-Threonylcarbamoyladenine in tRNA <=> L-Methionine + 5'-Deoxyadenosine + 2-Thio-N6-L-threonylcarbamoyladenine in tRNA
  unnamed reaction, rxn40396; KEGG R10650; not balanced as written (CPDFORMERROR)
S-Adenosyl-L-methionine + 2-Thio-N6-L-threonylcarbamoyladenine in tRNA <=> S-Adenosyl-homocysteine + H+ + 2-Methylthio-N6-L-threonylcarbamoyladenine in tRNA
  unnamed reaction, rxn40397; KEGG R10651
S-Adenosyl-L-methionine + Peptide L-aspartate + S-donor <=> L-Methionine + 5'-Deoxyadenosine + [Ribosomal protein S12]-3-thioaspartate
  unnamed reaction, rxn40399; KEGG R10653; not balanced as written (CPDFORMERROR)
S-Adenosyl-L-methionine + [Ribosomal protein S12]-3-thioaspartate <=> S-Adenosyl-homocysteine + H+ + [Ribosomal protein S12]-3-methylthioaspartate
  S-adenosyl-L-methionine:[ribosomal protein S12]-3-thioaspartate S-methyltransferase, rxn40400; KEGG R10654
NADPH + O2 + H+ + dTDP-N-hydroxy-beta-L-evernosamine => 2 H2O + NADP + dTDP-2,3,6-trideoxy-3-C-methyl-4-O-methyl-3-nitroso-beta-L-arabino-hexopyranose
  dTDP-beta-L-evernosamine,NADPH:oxygen oxidoreductase (N-hydroxylating), rxn40407; KEGG R10663; MetaCyc RXN-15229; Rhea 40563, 40564, 40565, 40566
2 O2 + 2 Reduced flavoprotein + 6-Deoxocastasterone <=> 3 H2O + 2 Oxidized flavoprotein + Castasterone
  unnamed reaction, rxn40412; KEGG R10669; not balanced as written (CPDFORMERROR)
NADPH + O2 + H+ + L-Cysteine + (E)-Phenylacetaldoxime => 2 H2O + NADP + S-(Phenylacetothiohydroximoyl)-L-cysteine
  phenylacetaldehyde-oxime,NADPH:oxygen oxidoreductase (adding cysteine), rxn40413; KEGG R10670
2 NADPH + 2 O2 + 2 H+ + L-Tyrosine => 3 H2O + 2 NADP + CO2 + (E)-4-Hydroxyphenylacetaldehyde-oxime
  L-tyrosine,NADPH:oxygen oxidoreductase (N-hydroxylating, decarboxylating), rxn40414; KEGG R10671
NADPH + O2 + H+ + L-Cysteine + (E)-4-Hydroxyphenylacetaldehyde-oxime => 2 H2O + NADP + S-(Hydroxyphenylacetothiohydroximoyl)-L-cysteine
  4-hydroxyphenylacetaldehyde-oxime,NADPH:oxygen oxidoreductase (adding cysteine), rxn40415; KEGG R10672
3 O2 + 3 Reduced flavoprotein + 6-Deoxocastasterone <=> 4 H2O + Brassinolide + 3 Oxidized flavoprotein
  unnamed reaction, rxn40424; KEGG R10682; not balanced as written (CPDFORMERROR)
3 O2 + 3 Reduced flavoprotein + 6-Deoxotyphasterol <=> 4 H2O + 3 Oxidized flavoprotein + 7-Oxatyphasterol
  unnamed reaction, rxn40425; KEGG R10683; not balanced as written (CPDFORMERROR)
3 O2 + 3 Reduced flavoprotein + 6-Deoxoteasterone <=> 4 H2O + 3 Oxidized flavoprotein + 7-Oxateasterone
  unnamed reaction, rxn40426; KEGG R10684; not balanced as written (CPDFORMERROR)
NAD + Glycine + S-donor <=> 3 H2O + Nicotinamide + 2-carboxylate-4-methyl-5-beta-(ethyl adenosine 5-diphosphate) thiazole
  unnamed reaction, rxn40427; KEGG R10685; not balanced as written (CPDFORMERROR)
4-Amino-5-phosphomethyl-2-methylpyrimidine => Pyridoxal phosphate + L-Histidine
  unnamed reaction, rxn40428; KEGG R10686; not balanced as written (MI:C:-8/H:-9/N:-1/O:-4)
H2O + N-Acetylaspartylglutamylglutamate <=> L-Glutamate + NAAG
  unnamed reaction, rxn40430; dG'0 -2.3 +/- 0.7 kcal/mol (eQuilibrator); KEGG R10688
H2O + L-Fucono-1,5-lactone <=> H+ + L-Fuconate
  unnamed reaction, rxn40431; dG'0 -4.3 +/- 0.6 kcal/mol (eQuilibrator); KEGG R10689
NAD + 2-Dehydro-3-deoxy-L-fuconate <=> NADH + H+ + L-2,4-diketo-3-deoxyrhamnonate
  unnamed reaction, rxn40432; dG'0 6.3 +/- 0.3 kcal/mol (eQuilibrator); KEGG R10690; MetaCyc RXN-22641
3 NADPH + 3 O2 + 3 H+ + 20,21-Diprenylterpendole J => 4 H2O + 3 NADP + Lolitrem E
  unnamed reaction, rxn40433; KEGG R10692
ATP + L-Glutamate + NAAG <=> ADP + Phosphate + H+ + N-Acetylaspartylglutamylglutamate
  N-acetyl-L-aspartyl-L-glutamate:L-glutamate ligase (ADP, N-acetyl-L-aspartyl-L-glutamyl-L-glutamate-forming), rxn40434; dG'0 -4.0 +/- 0.7 kcal/mol (eQuilibrator); KEGG R10693
3 NADPH + 3 O2 + 3 H+ + 20,21-Diprenylterpendole C => 4 H2O + 3 NADP + Lolitrem B
  unnamed reaction, rxn40435; KEGG R10694
6-Oxo-2-hydroxycyclohexane-1-carboxyl-CoA => H2O + 6-Ketoxycyclohex-1-ene-1-carboxyl-CoA
  6-oxocyclohex-1-ene-1-carbonyl-CoA hydro-lyase (2-hydroxy-6-oxocyclohexane-1-carbonyl-CoA-forming), rxn40437; dG'0 -14.5 +/- 0.7 kcal/mol (eQuilibrator); KEGG R10696; MetaCyc RXN-15012; Rhea 40063, 40064, 40065, 40066
H2O + 5-O-Caffeoylshikimic acid <=> H+ + Shikimate + Caffeate
  unnamed reaction, rxn40440; KEGG R10701
apo-ACP + 2'-(5''-triphosphoribosyl)-3'-dephospho-CoA <=> PPi + ACP
  2'-(5-triphosphoribosyl)-3'-dephospho-CoA:apo-malonate-decarboxylase 2'-(5-phosphoribosyl)-3'-dephospho-CoA-transferase, rxn40445; KEGG R10706; not balanced as written (MI:C:-15/H:-18/N:-5/O:-13/P:-2|CI:1)
H2O + 2-carboxylate-4-methyl-5-beta-(ethyl adenosine 5-diphosphate) thiazole => AMP + 2 H+ + 2-(2-Carboxy-4-methylthiazol-5-yl)ethyl phosphate
  unnamed reaction, rxn40448; dG'0 -7.9 +/- 1.8 kcal/mol (dGPredictor); KEGG R10711
1-Alcohol + 2 Cytochrome cL <=> 2 H+ + RCHO + 2 Reduced cytochrome cL
  primary alcohol:cytochrome cL oxidoreductase, rxn40449; KEGG R10713; not balanced as written (CPDFORMERROR)
cis-3-Decenoyl-[acyl-carrier protein] <=> n-7 Unsaturated acyl-[acyl-carrier protein]
  unnamed reaction, rxn40450; KEGG R10714; not balanced as written (MI:C:-9/H:-16/N:-2/O:-7/P:-1|CI:2)
2 S-Adenosyl-L-methionine + tRNA adenine <=> 2 S-Adenosyl-homocysteine + 2 H+ + N6-Dimethyladenine in rRNA
  S-adenosyl-L-methionine:rRNA (adenine-N6-)-dimethyltransferase, rxn40451; KEGG R10716
NAD + 1,2-Propanediol <=> NADH + H+ + Acetol
  propane-1,2-diol:NAD+ 2-oxidoreductase, rxn40452; dG'0 7.0 +/- 0.5 kcal/mol (eQuilibrator); KEGG R10717
Farnesyldiphosphate <=> PPi + alpha-Longipinene
  (2E,6E)-farnesyl-diphosphate diphosphate-lyase (alpha-longipinene-forming), rxn40460; KEGG R10726
H+ + L-Cysteine + 1-Carbapen-2-em-3-carboxylic acid <=> CO2 + C20817
  unnamed reaction, rxn40467; KEGG R10736
S-Adenosyl-L-methionine + C20817 => S-Adenosyl-homocysteine + H+ + C20818
  unnamed reaction, rxn40468; KEGG R10737
S-Adenosyl-L-methionine + C20818 <=> S-Adenosyl-homocysteine + H+ + C20819
  unnamed reaction, rxn40469; KEGG R10738
C20819 => 2,3-Dihydrothienamycin
  unnamed reaction, rxn40470; KEGG R10739; not balanced as written (MI:O:1)
O2 + 2-Oxoglutarate + 2,3-Dihydrothienamycin => H2O + CO2 + Succinate + Thienamycin
  2,3-dihydrothienamycin,2-oxoglutarate:oxygen oxidoreductase (dehydrating), rxn40471; KEGG R10740
O2 + 2-Oxoglutarate + Epithienamycin F => H2O + CO2 + Succinate + MM13902
  epithienamycin-F,2-oxoglutarate:oxygen oxidoreductase (dehydrating), rxn40472; KEGG R10741
O2 + 2-Oxoglutarate + MM13902 => CO2 + Succinate + MM 4550
  epithienamycin-E,2-oxoglutarate:oxygen oxidoreductase (sulfoxidation), rxn40473; KEGG R10742
C20819 => 2 H+ + NS-5
  unnamed reaction, rxn40474; KEGG R10743; not balanced as written (CI:2)
NS-5 => Thienamycin
  unnamed reaction, rxn40475; KEGG R10744; not balanced as written (MI:O:1)
Acetyl-CoA + Thienamycin <=> CoA + H+ + N-Acetylthienamycin
  acetyl-CoA:thienamycin N-acetyltransferase, rxn40476; dG'0 -4.3 +/- 0.6 kcal/mol (eQuilibrator); KEGG R10745
Acetyl-CoA + Deacetyl MM 17880 <=> CoA + H+ + Epithienamycin F
  acetyl-CoA:deacetyl-MM17880 N-acetyltransferase, rxn40477; dG'0 -4.7 +/- 0.6 kcal/mol (eQuilibrator); KEGG R10746
H2O + Phosphopantetheine => Phosphate + Pantetheine
  pantetheine-4'-phosphate phosphohydrolase, rxn40478; dG'0 -2.3 +/- 0.4 kcal/mol (eQuilibrator); KEGG R10748; Rhea 68328, 68329, 68330, 68331
OA-6129 A => Pantetheine + C20821
  unnamed reaction, rxn40479; KEGG R10749; not balanced as written (MI:C:1)
OA-6129 B2 <=> OA-6129 B1
  unnamed reaction, rxn40480; dG'0 0.0 +/- 0.0 kcal/mol (eQuilibrator); KEGG R10750
Adenosine 3-5-bisphosphate + H+ + OA-6129 C => 3-phosphoadenylylsulfate + OA-6129 B1
  3'-phosphoadenylyl-sulfate:OA-6129-B1 sulfotransferase, rxn40481; KEGG R10751
H2O + OA-6129 C <=> PAN + Deacetyl MM 17880
  OA-6129-C amidohydrolase, rxn40482; KEGG R10752
C20818 => 2 H+ + C20822
  unnamed reaction, rxn40483; KEGG R10753; not balanced as written (CI:2)
S-Adenosyl-L-methionine + C20822 <=> S-Adenosyl-homocysteine + H+ + C20823
  unnamed reaction, rxn40484; KEGG R10754
C20819 => 2 H+ + C20823
  unnamed reaction, rxn40485; dG'0 -11.3 +/- 0.7 kcal/mol (eQuilibrator); KEGG R10755; not balanced as written (CI:-2)
C20822 => Northienamycin
  unnamed reaction, rxn40486; KEGG R10756; not balanced as written (MI:O:1)
1-4-Dihydroxy-2-naphthoate + Polyprenyl diphosphate <=> CO2 + PPi + Demethylmenaquinol
  all-trans-polyprenyl-diphosphate:1,4-dihydroxy-2-naphthoate polyprenyltransferase, rxn40487; KEGG R10757
H2O + Ginsenoside Rf => D-Glucose + ginsenoside Rh1
  unnamed reaction, rxn40494; dG'0 -3.2 +/- 0.4 kcal/mol (eQuilibrator); MetaCyc RXN-14584
O2 + 2 H+ + 4alpha-hydroxymethyl-4beta-methyl-5alpha-cholesta-8-en-3beta-ol + 2 FERROCYTOCHROME-B5 <=> 2 H2O + 4alpha-formyl-4beta-methyl-5alpha-cholesta-8-en-3beta-ol + 2 FERRICYTOCHROME-B5
  4alpha-hydroxymethyl-4beta-methyl-5alpha-cholesta-8-en-3beta-ol 4-dehydrogenase, rxn40495; MetaCyc RXN66-16
28 NADPH + 47 H+ + 15 Malonyl-CoA + PABA -CoA => 16 H2O + 28 NADP + 20 CoA + 15 CO2 + candicinolide
  unnamed reaction, rxn40496; MetaCyc RXN-15954; not balanced as written (MI:C:100/H:140/N:28/O:76/P:12/S:4|CI:-20)
O2 + (2E)-3-(4-hydroxyphenyl)-2-isocyanoprop-2-enoate => H2O + (2E)-3-(3,4-dioxocyclohexa-1,5-dien-1-yl)-2-isocyanoprop-2-enoate
  unnamed reaction, rxn40500; MetaCyc RXN-19263
2 O2 + Donor-H2 + Protein-Tyrosines <=> 2 H2O + H+ + Acceptor + 6-hydroxydopa quinone
  unnamed reaction, rxn40503; MetaCyc RXN-16454; not balanced as written (CPDFORMERROR)
(3R)-all-trans-3-hydroxyretinal + Retinoid-binding-proteins <=> 3R-All-trans-3-hydroxyretinal-RBPs
  unnamed reaction, rxn40512; MetaCyc RXN-13357; not balanced as written (CPDFORMERROR)
ACP + (behenoyl)adenylate <=> AMP + H+ + Behenoyl-ACPs
  unnamed reaction, rxn40520; MetaCyc RXN-18544; not balanced as written (MI:C:3/H:4/N:1/O:1/R:1|CI:2)
H2O + signal-peptide <=> Peptides-holder
  unnamed reaction, rxn40524; MetaCyc RXN-18678; not balanced as written (CPDFORMERROR)
O2 + N-Hydroxy-L-tryptophan + Reduced flavin <=> H2O + H+ + Flavin + N,N-Dihydroxy-L-tryptophan
  tryptophan N-hydroxylase, rxn40526; MetaCyc RXN-12062
2 GDP-D-rhamnose + 3,3'-dihydroxy-4,4'-diketo-beta,beta-carotene <=> 2 GDP + 2 H+ + astaxanthin dirhamnoside
  unnamed reaction, rxn40536; MetaCyc RXN-16244
(6R,7R)-N-methyl-7-(2-methyl-3-oxopropyl)-2-azatricyclo[6.3.1.04,12]dodeca-1(11),3,8(12),9-tetraen-6-aminium => H2O + 6,8-Dimethyl-6,7-didehydroergoline
  unnamed reaction, rxn40541; MetaCyc RXN-13477; Rhea 36443, 36444, 36445, 36446
H2O + Nicotine + Acceptor <=> Formaldehyde + Nornicotine + Donor-H2
  unnamed reaction, rxn40542; MetaCyc RXN66-101; not balanced as written (CPDFORMERROR)
H2O + deoxynortryptoquialanone => H+ + (2R)-3-[(9S, 9aR)-9-hydroxy-2,2-dimethyl-3-oxo-1H, 2H, 3H, 9H, 9aH-imidazolidino[1,2-a] indol-9-yl]-2-(2-acetyl-4-oxo-3,4-dihydroquinazolin-3-yl) propanoate
  unnamed reaction, rxn40544; MetaCyc RXN-16588
O2 + 20-Hydroxyecdysone + Reduced flavin <=> H2O + H+ + Flavin + 20,26-dihydroxyecdysone
  20-hydroxyecdysone-26-hydroxylase, rxn40547; MetaCyc RXN-14737
Acetyl-CoA + (11E)-tetradec-11-enol <=> CoA + (11E)-tetradec-11-en-1-yl acetate
  unnamed reaction, rxn40548; dG'0 0.1 +/- 0.6 kcal/mol (eQuilibrator); MetaCyc RXN-16556
3-Hydroxy-Terminated-DNAs + G-5-prime-PP-5-prime-DNA <=> H+ + GMP + DNA-N
  unnamed reaction, rxn40549; MetaCyc RXN-17923
O2 + Reduced flavin + 3-dehydro-6-hydroxyteasterone <=> 2 H2O + H+ + Flavin + 3-Dehydroteasterone
  unnamed reaction, rxn40551; MetaCyc RXN-16173
NADP + Donor-H2 <=> H+ + Acceptor + 1,6-dihydro-beta-NADP
  unnamed reaction, rxn40556; MetaCyc RXN-16770; not balanced as written (CPDFORMERROR)
S-Adenosyl-L-methionine + 13(1)-Hydroxy-Mg-protoporphyrin IX 13-monomethyl ester <=> L-Methionine + H+ + 5'-Deoxyadenosine + 13(1)-Oxo-Mg-protoporphyrin IX 13-monomethyl ester
  unnamed reaction, rxn40559; MetaCyc RXN-8798
ACP + salicylate-adenylate <=> AMP + H+
  unnamed reaction, rxn40563; MetaCyc RXN-19434; not balanced as written (MI:C:-18/H:-26/N:-2/O:-9/P:-1/R:-1/S:-1|CI:2)
O2 + Reduced flavin + N-hydroxy-tetrahomomethionine <=> H2O + H+ + Flavin + N, N-dihydroxy-tetrahomomethionine
  unnamed reaction, rxn40565; MetaCyc RXN-13024
NADH + O2 + H+ + 4-hydroxyprotoasukamycin => H2O + NAD + Asukamycin
  unnamed reaction, rxn40567; MetaCyc RXN-17360
S-Adenosyl-L-methionine + (2R,3aS,5aR,5bS,9S,13S,14R,16aS,16bR)-9-ethyl-13-hydroxy-2-{[(3R,4R,5S,6S)-5-hydroxy-3,4-dimethoxy-6-methyloxan-2-yl]oxy}-14-methyl-1H,2H,3H,3aH,5aH,5bH,6H,7H,9H,10H,11H,12H,13H,14H,15H,16aH,16bH-as-indaceno[3,2-d]oxacyclododecane-7,15-dione <=> S-Adenosyl-homocysteine + H+ + (2R,3aS,5aR,5bS,9S,13S,14R,16aS,16bR)-9-ethyl-13-hydroxy-14-methyl-2-{[(3R,4R,5S,6S)-3,4,5-trimethoxy-6-methyloxan-2-yl]oxy}-1H,2H,3H,3aH,5aH,5bH,6H,7H,9H,10H,11H,12H,13H,14H,15H,16aH,16bH-as-indaceno[3,2-d]oxacyclododecane-7,15-dione
  spinosyn 4'-O-methyltransferase, rxn40570; MetaCyc RXN-13633
NADPH + O2 + H+ + 7-Hydroxychlorophyllide a <=> H2O + NADP + 71-dihydroxychlorophyllide a
  71-hydroxychlorophyllide a monooxygenase, rxn40572; MetaCyc RXN-7677
trichotriol => 2 H2O + 3-hydroxytrichothecene
  unnamed reaction, rxn40573; MetaCyc RXN-17034
3-Methyl-2-oxobutanoate <=> 2-Oxovalerate
  unnamed reaction, rxn40577; dG'0 1.8 +/- 1.0 kcal/mol (Group contribution); MetaCyc RXN-14984
Stachydrine <=> (2R)-1,1-dimethylpyrrolidin-1-ium-2-carboxylate
  unnamed reaction, rxn40581; MetaCyc RXN-15941; Rhea 51884, 51885, 51886, 51887
3 O2 + 5 H+ + 14-Demethyllanosterol + 6 FERROCYTOCHROME-B5 <=> 4 H2O + 4alpha-Methylzymosterol-4-carboxylate + 6 FERRICYTOCHROME-B5
  unnamed reaction, rxn40582; MetaCyc RXN-13712
PltL-Pre-Pyoluteorin <=> H2O + ACP + 4,5-dichloropyrrol-2-yl 2,6-dihydroxyphenyl
  unnamed reaction, rxn40584; MetaCyc RXN-19077; not balanced as written (MI:C:-3/H:-4/N:-1/O:-1/R:-1|CI:-2)
H2O + Iminodiacetate + Acceptor <=> Glycine + Glyoxalate + Donor-H2
  unnamed reaction, rxn40587; MetaCyc RXN-9710; not balanced as written (CPDFORMERROR)
O2 + Amorpha-4,11-diene + Reduced flavin <=> H2O + H+ + Flavin + artemisinic alcohol
  amorpha-4,11-diene 12 monooxygenase, rxn40588; MetaCyc RXN-8050
O2 + 2 (R)-N-Methylcoclaurine + Reduced flavin <=> 2 H2O + H+ + Guattegaumerine + Flavin
  unnamed reaction, rxn40589; MetaCyc RXN-8702
NADPH + O2 + 2 H+ + (2-ethylpyridin-4-yl)(imino)methanesulfinate => H2O + NADP + Sulfur dioxide + 2-ethyl-4-amidopyridine
  unnamed reaction, rxn40591; MetaCyc RXN-18713
cyanidin 3-O-glucoside-7-O-(6-O-(4-O-(glucosyl)-oxybenzoyl)-glucoside) + 1-O-4-hydroxybenzoyl-beta-D-glucose <=> D-Glucose + H+ + cyanidin 3-O-glucoside-7-O-(6-O-(4-O-(6-O-(p-hydroxybenzoyl)-glucosyl)-oxybenzoyl)-glucoside)
  cyanidin 3-O-glucoside-7-O-(6-O-(4-O-(glucosyl)-oxybenzoyl)-glucoside) acyltransferase, rxn40596; MetaCyc RXN-15374
O2 + Acetol + Reduced flavin <=> H2O + 2 H+ + Flavin + 1,1-dihydroxypropan-2-one
  unnamed reaction, rxn40600; MetaCyc RXN-17625
Glucuronoarabinoxylans <=> Xylose + L-Arabinofuranose + GLUCURONATE
  unnamed reaction, rxn40601; MetaCyc RXN-19760; not balanced as written (MI:C:-20/H:-26/O:-14/R:-2)
N-Acetyl-D-glucosamine 6-phosphate + [Pyruvate kinase] phosphate <=> Myosin light chain + N-ACETYL-D-GLUCOSAMINE-16-BIS-P
  unnamed reaction, rxn40609; MetaCyc RXN-16425; not balanced as written (MI:C:-3/H:-6/N:-1/O:-1/R:-1|CI:-3)
2 O2 + Abscisic alcohol + 2 Reduced flavin <=> 3 H2O + 3 H+ + (-)-ABA + 2 Flavin
  cis-abscisic alcohol monooxygenase, rxn40620; MetaCyc RXN4FS-22
O2 + Liquiritigenin + Reduced flavin <=> H2O + H+ + Flavin + 6,7,4'-Trihydroxyflavanone
  unnamed reaction, rxn40621; MetaCyc RXN-7654
NADPH + O2 + H+ + Geraniol => H2O + NADP + (2Z,6E)-2,6-dimethylocta-2,6-diene-1,8-diol
  unnamed reaction, rxn40624; MetaCyc RXN-15069
H2O + Pre-tRNA-5-prime-half-molecules <=> H+ + Pre-tRNA-5-prime-half-molecules-2P
  unnamed reaction, rxn40625; MetaCyc RXN-17939
Amylopectin + Alpha-Amyloses <=> Starch
  unnamed reaction, rxn40630; MetaCyc RXN-14373; not balanced as written (CPDFORMERROR)
NAD + 3-methyl-1,3-butanediol <=> NADH + H+ + 3-hydroxy-3-methyl-butanal
  unnamed reaction, rxn40636; dG'0 6.9 +/- 0.3 kcal/mol (eQuilibrator); MetaCyc RXN-17670
NADPH + O2 + 1-Hydroxy-2-oxolimonenes => H2O + NADP + 3-Isopropenyl-6-oxoheptanoates
  unnamed reaction, rxn40639; MetaCyc RXN-15253
S-Adenosyl-L-methionine + 4H-1-benzopyran-4-one, 7,8-dihydroxy-2-(4-hydroxyphenyl)- <=> S-Adenosyl-homocysteine + H+ + 4H-1-benzopyran-4-one, 7-hydroxy-2-(4-hydroxyphenyl)-8-methoxy-
  unnamed reaction, rxn40646; MetaCyc RXN-14658
O2 + Reduced flavin + 1beta-hydroxy-5-epiaristolochene <=> H2O + H+ + Capsidiol + Flavin
  unnamed reaction, rxn40651; MetaCyc RXN-4803
3 H+ + Hydroxylamine + 2 e- <=> H2O + NH3
  unnamed reaction, rxn40653; MetaCyc RXN-15861; not balanced as written (MI:R:-2|CI:-2)
UDP-glucose + (14alpha)-13-hydroxykaur-16-en-18-oic-acid <=> UDP + H+ + 19-O-beta-D-glucopyranosyl steviol
  steviol UDP glucosyltransferase, rxn40654; MetaCyc RXN-13511
NADH + O2 + H+ + 2-hydroxyadonixanthin => H2O + NAD + 2,2'-dihydroxyadonixanthin
  unnamed reaction, rxn40656; MetaCyc RXN-16440
Acetyl-CoA + 2 L-Glutamine <=> H2O + CoA + H+ + N-acetyl-L-glutaminyl-L-glutamine
  unnamed reaction, rxn40659; MetaCyc RXN-13455
S-Adenosyl-L-methionine + 2'-hydroxy 3,7,4'-trimethylquercetin <=> S-Adenosyl-homocysteine + H+ + 2'-hydroxy 3,7,3',4'-tetramethylquercetin
  2'-hydroxy 3,7,4'-methylquercetin 3'-methyltransferase, rxn40660; MetaCyc RXN-13841
Acceptor + a cis-delta21-39-hydroxy-40-methyl-C59:1-[acp] <=> Donor-H2 + a cis-delta21-39-oxo-40-methyl-C59:1-[acp]
  unnamed reaction, rxn40661; MetaCyc RXN-15338; not balanced as written (CPDFORMERROR)
GSH + H2S2O3 => Sulfite + S-Sulfanylglutathione
  unnamed reaction, rxn40668; MetaCyc RXN-19033, RXN-19040; Rhea 55976, 55977, 55978, 55979
NADP + L-Galactose <=> NADPH + H+ + L-galactono-1,5-lactone
  unnamed reaction, rxn40670; dG'0 -0.4 +/- 0.7 kcal/mol (openTECR); MetaCyc RXN-15924
NADP + dTDP-beta-L-digitoxose <=> NADPH + H+ + dTDP-4-dehydro-2,6-dideoxy-alpha-L-glucose
  unnamed reaction, rxn40673; dG'0 2.2 +/- 0.4 kcal/mol (eQuilibrator); MetaCyc RXN-16566
H2O + S-Adenosyl-L-methionine + (31R)-8-ethyl-12-methylbacteriochlorophyllide c <=> L-Methionine + H+ + 5'-Deoxyadenosine + (31R)-8-ethyl-71-12-methylbacteriochlorophyllide c
  unnamed reaction, rxn40675; MetaCyc RXN-17456
L-Serine + 4-O-dimethylallyl-L-tyrosine <=> 2 H2O + phomamide
  SirP, rxn40678; MetaCyc RXN-15420
D-Idose <=> aldehydo-D-idose
  unnamed reaction, rxn40680; dG'0 2.0 +/- 0.2 kcal/mol (eQuilibrator); MetaCyc RXN-14848
12-ethyl-71,71-dihydroxy-8-isobutylbacteriochlorophyllide c <=> H2O + 12-ethyl-8-isobutylbacteriochlorophyllide e
  unnamed reaction, rxn40681; MetaCyc RXN-17463
Octopamine => H2O + H+ + 4-[(Z)-2-aminoethenyl]phenol
  unnamed reaction, rxn40683; MetaCyc RXN-15195
2 ATP + 2 Indolepyruvate => 2 PPi + 2 AMP + 3,6-dihydroxy-2,5-diindol-3'-yl-1,4-benzoquinone
  unnamed reaction, rxn40684; MetaCyc RXN-15608
2 H+ + Cl- + 3-chloro-6-hydroxypyridine-2,5-dione => H2O + 3,6-dichloropyridine-2,5-dione
  unnamed reaction, rxn40689; MetaCyc RXN-15574
(2S,2'S)-2,2'-bis(3-hydroxy-3-methylbutyl)-3,4,3',4'-tetradehydro-1,2,1',2'-tetrahydro-y,y-carotene-1,1'-diol <=> H2O + monoanhydrobacterioruberin
  unnamed reaction, rxn40691; dG'0 1.6 +/- 0.5 kcal/mol (eQuilibrator); MetaCyc RXN-16709; Rhea 47268, 47269, 47270, 47271
H+ + O2- + 3-(1H-indol-3-yl)propanoate cation radical => kynurate
  unnamed reaction, rxn40694; MetaCyc RXN-19900
O2 + H+ + (-)-Medicarpin + NADH-P-OR-NOP <=> H2O + NAD-P-OR-NOP + 1alpha-hydroxy-medicarpin
  medicarpin monooxygenase, rxn40701; MetaCyc RXN-16216
NADPH + O2 + H+ + Aurachin D => H2O + NADP + aurachin-C
  unnamed reaction, rxn40717; MetaCyc RXN-15026
H2O + RNA-3-Guanosine-23-Cyclophosphate <=> H+ + RNA-3prime-Guanosine-3prime-P
  unnamed reaction, rxn40721; MetaCyc RXN-19927
H2O + 5-oxo-2-furoyl-CoA => (2Z)-2-hydroxypent-2-enedioyl-CoA
  unnamed reaction, rxn40722; MetaCyc RXN-13096
3-pentenoyl-CoA <=> Pent-2-enoyl-CoA
  unnamed reaction, rxn40723; dG'0 0.0 +/- 0.0 kcal/mol (eQuilibrator); MetaCyc RXN-19189
NADPH + O2 + H+ + 7,2,2'-trihydroxy-4',5'-methylenedioxyisoflav-3-ene => H2O + NADP + (3R,4R)-7,2,4,2'-tetrahydroxy-4',5'-methylenedioxyisoflav-3-ene
  unnamed reaction, rxn40724; MetaCyc RXN-18746
NADPH + O2 + H+ + echinocandin C => H2O + NADP + echinocandin B
  unnamed reaction, rxn40726; MetaCyc RXN-16508
O2 + 2 H+ + 24-dehydrolophenol + 2 FERROCYTOCHROME-B5 <=> H2O + 4alpha-hydroxymethyl-5alpha-cholesta-7,24-dien-3beta-ol + 2 FERRICYTOCHROME-B5
  unnamed reaction, rxn40727; MetaCyc RXN-11956, RXN-21833
GFP + Excited-blue-fluorescent-proteins <=> BFP
  unnamed reaction, rxn40735; MetaCyc RXN-18868; not balanced as written (CPDFORMERROR)
Reduced-Flavoproteins + 2 CPD-20904 <=> 3 H+ + Oxidized-Flavoproteins + 2 CPD-20905
  unnamed reaction, rxn40736; MetaCyc RXN-19334
H2O + proto-zwittermicin A <=> Zwittermicin A + CPD-18252
  unnamed reaction, rxn40739; MetaCyc RXN-16934
O-Succinyl-L-homoserine => Succinate + H+ + 2-Aminobut-2-enoate
  unnamed reaction, rxn40741; MetaCyc RXN-15147
CO2 + S-Adenosyl-L-methionine + OHyW-58-tRNAPhe <=> S-Adenosyl-homocysteine + 2 H+ + OHyW-tRNAPhe
  unnamed reaction, rxn40742; MetaCyc RXN-14540
14 NADPH + Acetyl-CoA + 22 H+ + 9 Malonyl-CoA => 8 H2O + 14 NADP + 10 CoA + 9 CO2 + Arachidonate
  unnamed reaction, rxn40743; MetaCyc RXN-16016
H2O + H+ + glucosyl 3-quercetin <=> D-Glucose + Quercetin
  quercetin 3-O-glucosidase, rxn40751; MetaCyc RXN-13789
NADH <=> 1,6-dihydro-beta-NAD
  unnamed reaction, rxn40753; dG'0 -0.5 +/- 0.4 kcal/mol (eQuilibrator); MetaCyc RXN-16767
O2 + NADH-P-OR-NOP + fuscofusarin <=> H2O + NAD-P-OR-NOP + dimeric 9-hydroxyrubrofusarin-fuscofusarin
  unnamed reaction, rxn40754; MetaCyc RXN-16930
H2O + PRPP => PPi + ribose-5-phosphate
  unnamed reaction, rxn40755; dG'0 -9.7 +/- 0.4 kcal/mol (eQuilibrator); MetaCyc RXN-19537
H2O + D-glucose-1-phosphates => Phosphate + D-Glucose
  unnamed reaction, rxn40756; dG'0 -4.1 +/- 1.7 kcal/mol (dGPredictor); MetaCyc RXN-17330
Malonyl-acyl-carrierprotein- + a cis,cis-delta3,21-C40:2-[acp] <=> CO2 + ACP + a cis,cis-delta5,23-3-oxo-C42:2-[acp]
  cis,cis-delta5,23-3-oxo-C42:2-[acyl-carrier protein] synthase, rxn40758; MetaCyc RXN1G-79
H2O + 6-O-indol-3-ylacetyl-beta-D-glucose => D-Glucose + H+ + Indoleacetate
  unnamed reaction, rxn40759; dG'0 -5.8 +/- 0.7 kcal/mol (eQuilibrator); MetaCyc RXN-3163
H2O + Carbonyl sulfide <=> H+ + monothiocarbonate
  unnamed reaction, rxn40760; MetaCyc RXN-14721
NAD + L-gluconate <=> NADH + H+ + 5-dehydro-L-gluconate
  unnamed reaction, rxn40772; dG'0 6.4 +/- 0.3 kcal/mol (eQuilibrator); MetaCyc RXN-13773
11a-hydroxytetracycline-6,12-hemiketal <=> UNKNOWN
  unnamed reaction, rxn40773; MetaCyc RXN-17970; not balanced as written (CPDFORMERROR)
H2O + Cyclohexane-1-carboxyl-CoA => CoA + H+ + Hexahydrobenzoic acid
  unnamed reaction, rxn40785; dG'0 -7.0 +/- 0.4 kcal/mol (eQuilibrator); MetaCyc RXN-15010
beta-Ocimene + Acceptor + hemigossypolone-6-methyl ether <=> HB1 + Donor-H2
  unnamed reaction, rxn40786; MetaCyc RXN-9184; not balanced as written (CPDFORMERROR)
O2 + Abietol + Reduced flavin <=> H2O + H+ + Flavin + abietadiene-diol
  abietadienol,NADPH:oxygen oxidoreductase (18-hydroxylating), rxn40787; MetaCyc RXN-8508
Coclaurine + an unknown oxygen source <=> 6-O-Methylnorlaudanosoline
  unnamed reaction, rxn40788; MetaCyc RXN-14879; not balanced as written (CI:-10000000)
H2O + Linustatin <=> D-Glucose + Linamarin
  linustatin beta-diglucosidase, rxn40791; dG'0 -1.7 +/- 0.4 kcal/mol (eQuilibrator); MetaCyc RXN-13602
(Chol-P-GalNAc)-(Chol-P-GalNAc)-(Rib-ol)-P-Glc-AATGal-PP-undecaprenol <=> 2 H+ + 2 Bactoprenyl diphosphate + CPD-19329
  unnamed reaction, rxn40792; MetaCyc RXN-18048; not balanced as written (MI:C:155/H:264/N:6/O:45/P:7/R:1|CI:-4)
Glucosylated-Glucose-Acceptors + IAA-Glu <=> IAA-Glu-N-Glc
  unnamed reaction, rxn40794; MetaCyc RXN-9075; not balanced as written (MI:H:-1/O:-1/R:-1)
O2 + (2E)-3-{4-hydroxy-3-[(E)-2-(4-hydroxy-3-methoxyphenyl)ethenyl]-5-methoxyphenyl}prop-2-enoate => Vanillin + 5-formylferulate
  unnamed reaction, rxn40796; MetaCyc RXN-15820
Malonyl-CoA + Cyanidin-3-(6'-malonylglucoside) <=> CoA + cyanidin 3-O-(3'',6''-O-dimalonyl-beta-glucopyranoside)
  cyanidin 3-O-glucoside-3",6"-O-dimalomyltransferase, rxn40797; dG'0 1.4 +/- 0.6 kcal/mol (eQuilibrator); MetaCyc RXN-15336
H+ + RH + CPD1G-204 + 2-carboxyl-cerotoyl-CoA <=> CoA + CO2 + AMP + 3-oxo-C85-cis-methoxy-mycolate-pks13
  cis-methoxy-meroacyl-AMP transferase, rxn40798; MetaCyc RXN1G-98; not balanced as written (CI:-1)
6 H+ + Protoporphyrin + 6 e- <=> ProtoporphyrinogenIX
  unnamed reaction, rxn40804; MetaCyc RXN-16330; not balanced as written (MI:R:-6|CI:-6)
S-Adenosyl-L-methionine + Prephenate => H2O + Phenylpyruvate + Cx-SAM
  unnamed reaction, rxn40807; MetaCyc RXN0-7066; Rhea 51692, 51693, 51694, 51695
O2 + Reduced flavin + HTD <=> 2 H2O + H+ + Flavin + DHTD
  cytochrome P450 dependent histidyltryptophanyldiketopiperazine oxidoreductase, rxn40809; MetaCyc RXN-16125
O2 + 1,8-Cineol + Donor-H2 <=> H2O + 6-endo-Hydroxycineole + Acceptor
  unnamed reaction, rxn40812; MetaCyc RXN-4342; not balanced as written (CPDFORMERROR)
NADP + Actinorhodin-Intermediate-2 <=> NADPH + H+ + Hepta-oxo-hexadecanoyl-ACPs
  unnamed reaction, rxn40813; MetaCyc RXN1A0-6303
3alpha-hydroxy-3,5-dihydromonacolin L acid => H2O + monacolin L acid
  unnamed reaction, rxn40814; MetaCyc RXN-15672; Rhea 24332, 24333, 24334, 24335
O2 + 6alpha-Hydroxy-castasterone + Reduced flavin <=> 2 H2O + H+ + Flavin + Castasterone
  unnamed reaction, rxn40815; MetaCyc RXN-779
O2 + (+)-Valencene + Reduced flavin <=> H2O + H+ + Flavin + Nootkatol
  unnamed reaction, rxn40818; MetaCyc RXN-19787
NADPH + O2 + H+ + 4-acetylbenzenesulfonate => H2O + NADP + 4-acetyloxybenzenesulfonic acid
  unnamed reaction, rxn40819; MetaCyc RXN-15637
S-Adenosyl-L-methionine + 4H-1-benzopyran-4-one, 5,7,8-trihydroxy-6-methoxy-2-(4-methoxyphenyl)- <=> S-Adenosyl-homocysteine + H+ + Nevadensin
  unnamed reaction, rxn40822; MetaCyc RXN-14635
H2O + S-Adenosyl-L-methionine + (31R)-8,12-diethyl-71-hydroxybacteriochlorophyllide c <=> L-Methionine + H+ + 5'-Deoxyadenosine + (31R)-8,12-diethyl-71,71-dihydroxybacteriochlorophyllide c
  unnamed reaction, rxn40823; MetaCyc RXN-18414
UDP-glucose + Kaempferide <=> UDP + H+ + kaempferide 3-O-glucoside
  kaempferide 3-O-glucosyltransferase, rxn40827; dG'0 -18.1 +/- 0.5 kcal/mol (eQuilibrator); MetaCyc RXN-13941
O2 + H+ + NADH-P-OR-NOP + 3-methylorcinaldehyde <=> H2O + NAD-P-OR-NOP + (2R,6Z)-2-hydroxy-6-(hydroxymethylidene)-2,5-dimethylcyclohex-4-ene-1,3-dione
  unnamed reaction, rxn40828; MetaCyc RXN-16826
O2 + 2 H+ + 2 FERROCYTOCHROME-B5 + Gamma-linolenoyl-groups <=> 2 H2O + 2 FERRICYTOCHROME-B5 + CPD-17278
  unnamed reaction, rxn40830; MetaCyc RXN-16040
O2 + 15(S)-HETE => LXB4
  unnamed reaction, rxn40833; MetaCyc RXN66-493
H+ + Palmitoyl-ACP + 1-octadecanoyl-sn-glycerol 3-phosphate <=> ACP + 1-stearoyl-2-palmitoyl-sn-glycerol 3-phosphate
  unnamed reaction, rxn40835; MetaCyc RXN-16025; not balanced as written (CI:-1)
O2 + Eicosapentaenoic acid + Donor-H2 <=> H2O + 18R-HEPE + Acceptor
  unnamed reaction, rxn40836; MetaCyc RXN66-494; not balanced as written (CPDFORMERROR)
Oleanoic acid 3-O-glucuronide + UDP-D-galactopyranose <=> UDP + H+ + oleanolate 3-beta-D-glucuronoside-(3,1)-galactoside
  unnamed reaction, rxn40837; dG'0 -1.5 +/- 0.5 kcal/mol (eQuilibrator); MetaCyc RXN-9001
O2 + Reduced flavin + N-hydroxy-n-homo-methionine <=> H2O + H+ + Flavin + NN-dihydroxy-n-homo-methionine
  unnamed reaction, rxn40838; MetaCyc RXN-18173
3,6-dichloro-3a-methyl-dihydro-3H-furo[3,2-b]furan-2,5-dione <=> 2 H+ + Cl- + 2-chloro-3-methyl-dienelactone
  unnamed reaction, rxn40839; MetaCyc RXN-17087
O2 + Donor-H2 + 18-carboxy candicinolide <=> H2O + Acceptor + demycosaminyl-candicidin D
  unnamed reaction, rxn40840; MetaCyc RXN-12162; not balanced as written (CPDFORMERROR)
ATP + L-Alanine + FQF-indoline-2',3'-diol => H2O + PPi + AMP + H+ + FQA
  unnamed reaction, rxn40841; MetaCyc RXN-15748
O2 + 2 H+ + (7Z,10Z,13Z,16Z)-Docosatetraenoyl-CoA + 2 FERROCYTOCHROME-B5 <=> 2 H2O + (4Z,7Z,10Z,13Z,16Z)-Docosapentaenoyl-CoA + 2 FERRICYTOCHROME-B5
  unnamed reaction, rxn40842; MetaCyc RXN-17118
12,13beta-epoxy-16beta-hydroxy-beta-amyrin => monodeglucosyl des-acyl avenacin A
  unnamed reaction, rxn40845; MetaCyc RXN-15392; not balanced as written (MI:C:11/H:16/O:12)
CoA + H+ + Stearoyl-[acyl-carrier protein] <=> strcoa + ACP
  unnamed reaction, rxn40849; MetaCyc RXN3O-5304; not balanced as written (CI:-1)
O2 + 2 H+ + 2 Reduced-ferredoxins + candicinolide <=> H2O + 2 Oxidized-ferredoxins + 18-hydroxy candicinolide
  unnamed reaction, rxn40850; MetaCyc RXN-15972
4-Coumaroyl-CoA + isorhamnetin 3-O-(6"-O-feruloyl)-glucoside <=> CoA + isorhamnetin 3-O-(3"-O-p-coumaroyl, 6"-O-feruloyl)-glucoside
  unnamed reaction, rxn40854; dG'0 0.2 +/- 0.6 kcal/mol (eQuilibrator); MetaCyc RXN-13982
S-Adenosyl-L-methionine + Isorhamnetin <=> S-Adenosyl-homocysteine + H+ + 3',4'-dimethylquercetin
  3'-methylquercetin 4'-O-methyltransferase, rxn40858; MetaCyc RXN-13931
notoamide S => 2 H+ + notoamide E
  unnamed reaction, rxn40866; MetaCyc RXN-16108; not balanced as written (CI:2)
2 NADPH + 2 O2 + 2 S-Adenosyl-L-methionine + H+ + all-trans-Hexaprenyl diphosphate + 2,4-dihydroxybenzoate => 2 H2O + 2 NADP + CO2 + PPi + 2 S-Adenosyl-homocysteine + 2-hexaprenyl-3-methyl-5-hydroxy-6-methoxy-1,4-benzoquinol
  unnamed reaction, rxn40868; MetaCyc RXN-14321; not balanced as written (MI:C:-1/H:-2/O:1)
S-Adenosyl-L-methionine + (S)-norlaudanine <=> S-Adenosyl-homocysteine + H+ + (S)-tetrahydropapaverine
  unnamed reaction, rxn40872; MetaCyc RXN-14870
2 H2O + Lecithin <=> Glycerophosphocholine + 2 Carboxylates
  phosphatidylcholine phospholipase, rxn40873; MetaCyc RXN-14899
Malonyl-acyl-carrierprotein- + a cis,cis-delta13,31-C50:2-[acp] <=> CO2 + ACP + a cis,cis-delta15,33-3-oxo-C52:2-[acp]
  cis,cis-delta15,33-3-oxo-C52:2-[acyl-carrier protein] synthase, rxn40874; MetaCyc RXN1G-1212
monothiocarbonate => CO2 + H2S
  unnamed reaction, rxn40877; MetaCyc RXN-14720
H2O2 + H+ + Fe-coproporphyrin III => 2 H2O + CO2 + harderoheme III
  unnamed reaction, rxn40878; MetaCyc RXN-19755; Rhea 57940, 57941, 57942, 57943
NADPH + H+ + (22E,24R)-24-ethylcholesta-5,7,22-trien-3-beta-ol => NADP + 24S-ethylcholesta-5,7-dien-3beta-ol
  unnamed reaction, rxn40879; dG'0 -15.5 +/- 0.4 kcal/mol (eQuilibrator); MetaCyc RXN-13891
H2O + 2-[(2'-methylsulfanyl)butyl]maleate <=> 3-(4'-Methylthio)butylmalate
  unnamed reaction, rxn40883; dG'0 0.3 +/- 0.5 kcal/mol (eQuilibrator); MetaCyc RXN-18187
O2 + FADH2 + 2,3,5-trichloro-6-hydroxypyridine => H2O + FAD + Cl- + 3,6-dichloropyridine-2,5-dione
  unnamed reaction, rxn40884; MetaCyc RXN-15570, RXN-20730
H+ + Cl- + Chloroquinol => 2 GSH + 2,5-DCHQ
  unnamed reaction, rxn40885; MetaCyc LIND-RXN; not balanced as written (MI:C:-20/H:-30/N:-6/O:-12/S:-2|CI:2)
2-amino-5,5-dihydroxy-4-methyl-pentanoic acid => 2 H2O + H+ + 3-methyl-delta1-pyrroline-5-carboxylic acid
  unnamed reaction, rxn40886; MetaCyc RXN-16490
H2O + Deoxyshikonin + Acceptor <=> Alkannin + Donor-H2
  unnamed reaction, rxn40887; MetaCyc RXN-8924; not balanced as written (CPDFORMERROR)
excited state (2E,5E)-6-(3,4-dihydroxyphenyl)-2-hydroxy-4-oxohexa-2,5-dienoate <=> hn + ground state (2E,5E)-6-(3,4-dihydroxyphenyl)-2-hydroxy-4-oxohexa-2,5-dienoate
  unnamed reaction, rxn40892; MetaCyc RXN-19127
H2O + Zeaxanthin => L-Ascorbate + H+ + Antheraxanthin
  violaxanthin:ascorbate oxidoreductase, rxn40893; MetaCyc RXN-7985; not balanced as written (MI:C:-6/H:-6/O:-6)
H2O + 2-[(2'-methylsulfanyl)pentyl]maleate <=> 3-(5'-Methylthio)pentylmalate
  unnamed reaction, rxn40894; dG'0 0.3 +/- 0.5 kcal/mol (eQuilibrator); MetaCyc RXN-18189
ADP + H+ => kdo2-lipid iva + ADP-L-glycero-D-manno-heptose
  unnamed reaction, rxn40896; MetaCyc RXN0-5057; not balanced as written (MI:C:-91/H:-160/N:-2/O:-43/P:-2|CI:6)
NADH + H+ + 3-oxo-(9Z)-hexadecenoyl-CoA <=> NAD + (S)-3-hydroxy-(9Z)-hexadecenoyl-CoA
  unnamed reaction, rxn40898; dG'0 -6.4 +/- 0.3 kcal/mol (eQuilibrator); MetaCyc RXN-17790
H2O + [(3S)-4-octanoyl-5-oxooxolan-3-yl]methyl phosphate => Phosphate + (4R)-4-(hydroxymethyl)-3-octanoyloxolan-2-one
  unnamed reaction, rxn40900; dG'0 -3.6 +/- 0.3 kcal/mol (eQuilibrator); MetaCyc RXN1UA-61
NADP + dTDP-L-megosamine <=> NADPH + H+ + dTDP-3-N,N-dimethylamino-4-oxo-2,3,6-trideoxy-alpha-L-glucose
  MegDV, rxn40903; dG'0 1.6 +/- 0.4 kcal/mol (eQuilibrator); MetaCyc RXN-13660
S-Adenosyl-L-methionine + 2-sulfanyl-N6-dimethylallyladenosine37 in tRNA <=> S-Adenosyl-homocysteine + H+ + ms2i6A
  unnamed reaction, rxn40904; MetaCyc RXN-14481; Rhea 37063, 37064, 37065, 37066
(S)-3-hydroxy-(9Z)-octadecenoyl-CoA <=> H2O + (2E,9Z)-octadecenoyl-CoA
  unnamed reaction, rxn40905; dG'0 0.6 +/- 0.4 kcal/mol (eQuilibrator); MetaCyc RXN-17776; Rhea 47424, 47425, 47426, 47427
NADPH + O2 + H+ + 2-nonaprenylphenol => H2O + NADP + 2-(all-trans-nonaprenyl)benzene-1,4-diol
  unnamed reaction, rxn40906; MetaCyc RXN-15308
(10aS)-10,10a-dihydrophenazine-1-carboxylate <=> 5,10-dihydro-phenazine-1-carboxylate
  unnamed reaction, rxn40907; MetaCyc RXN-17691; Rhea 49952, 49953, 49954, 49955
O2 + Liquiritigenin + Reduced flavin <=> H2O + H+ + Flavin + 2-hydroxyliquiritigenin
  unnamed reaction, rxn40910; MetaCyc RXN-19660
11 NADPH + 22 H+ + 9 Malonyl-CoA => 5 H2O + 11 NADP + 11 CoA + 11 CO2 + (3E,5E,7E,10R,12R,13E,16R,17R,18S,22S)-22-ethyl-10,12,16,18-tetrahydroxy-17-methyl-1-oxacyclodocosa-3,5,7,13-tetraen-2-one
  spinosyn cyclic macrolactone synthase, rxn40913; MetaCyc RXN-13625; not balanced as written (MI:C:50/H:70/N:14/O:38/P:6/S:2|CI:-10)
NADP + N-(3-hydroxybutan-2-yl)acetamide <=> NADPH + H+ + N-(3-oxobutan-2-yl)acetamide
  unnamed reaction, rxn40918; dG'0 6.4 +/- 0.3 kcal/mol (eQuilibrator); MetaCyc RXN-15017